HIF mediated hypoxia signaling
Hypoxia Signaling Pathway in Stem Cell Regulation: Good and Evil. Xinxin Huang, et al. Curr Stem Cell Rep. 2018 Jun;4(2):149-157. PMC6605067, F1

HIF mediated hypoxia signaling. Under normoxic oxygen tension, HIF-α is hydroxylated on proline residues by PHD, which is recognized by VHL E3 ubiquitin ligase. VHL targets HIF-α for polyubiquitin conjugation and proteasomal degradation. Under hypoxia, when PHD activity is suppressed, HIF-α is stabilized and translocated to the nucleus where it dimerizes with HIF-β. HIF-α/HIF-β heterodimer binds to HRE at the promoters of hypoxia-inducible genes, recruits histone acetyltransferases p300 and CBP to activate transcription of target genes. (HIF, hypoxia-inducible factor; PHD, prolyl hydroxylase; OH, hydroxyl group; VHL, von Hippel-Lindau; Ub, ubiquitin; HRE, hypoxia regulated elements; CBP, CREB binding protein)
